Parmar2019 - Iron Mouse PV3 - tracer (BioModels MODEL1805140002)

Iron Mouse PV3

"A computational model to understand mouse iron physiology and diseases"

By Jignesh Parmar and Pedro Mendes

Parameter estimation using radioactive tracer data

This is a dynamic model of iron distribution in mice, covering seven compartments: plasma, bone marrow, red blood cells (RBC), spleen, duodenum, liver, and the rest of the body . This is mostly a physiological model with regulation by hepcidin and erythropoietin, including only a minimal amount of molecular details.

This version of the model includes normal iron species and radioactive-labelled tracer iron species. It was used specifically for parameter estimation using the data from Schümann et al. 2007 (see also Lopes et al. 2010 and Parmar et al. 2017) from three experiments of mice fed adequate, iron-deficient, and iron-rich diets. Mice in all three dietary regimes were injected with a radiactive tracer and its distribution measured along time. The model parameters were adjusted in order to minimize the distance of the model to the data of all three experiements simultaneously.

Model validation was carried out with another version of this model where the radioactive species are ommited but all parameters remain with the values determined here (see accompanying model). The model is able to match the phenotype of several iron-related diseases.
Publication: A computational model to understand mouse iron physiology and disease. | Jignesh H. Parmar, Mendes P | PLoS computational biology , 1/ 2019 , Volume 15 , Issue 1 , pages: e1006680 , PubMed ID: 30608934 | Center for Quantitative Medicine and Department of Cell Biology, University of Connecticut School of Medicine, Farmington, Connecticut, United States of America. | It is well known that iron is an essential element for life but is toxic when in excess or in certain forms. Accordingly there are many diseases that result directly from either lack or excess of iron. Yet many molecular and physiological aspects of iron regulation have only been discovered recently and others are still elusive. There is still no good quantitative and dynamic description of iron absorption, distribution, storage and mobilization that agrees with the wide array of phenotypes presented in several iron-related diseases. The present work addresses this issue by developing a mathematical model of iron distribution in mice calibrated with ferrokinetic data and subsequently validated against data from mouse models of iron disorders, such as hemochromatosis, β-thalassemia, atransferrinemia and anemia of inflammation. To adequately fit the ferrokinetic data required inclusion of the following mechanisms: a) transferrin-mediated iron delivery to tissues, b) induction of hepcidin by transferrin-bound iron, c) ferroportin-dependent iron export regulated by hepcidin, d) erythropoietin regulation of erythropoiesis, and e) liver uptake of NTBI. The utility of the model to simulate disease interventions was demonstrated by using it to investigate the outcome of different schedules of transferrin treatment in β-thalassemia.

Format: SBML (L2V4)

Annotations: is; Gene Ontology iron ion homeostasis; Taxonomy Mus musculus; hasProperty; Mathematical Modelling Ontology Ordinary differential equation model